BROWN_UV-B_WT_UP
Arabidopsis thaliana, PlantGSEA

Induced by UV-B in wild type (Table S2 PubmedID:16330762)

UV-B radiation in sunlight has diverse effects on humans, animals, plants, and microorganisms. UV-B can cause damage to molecules and cells, and consequently organisms need to protect against and repair UV damage to survive in sunlight. In plants, low nondamaging levels of UV-B stimulate transcription of genes involved in UV-protective responses. However, remarkably little is known about the underlying mechanisms of UV-B perception and signal transduction. Here we report that Arabidopsis UV RESISTANCE LOCUS 8 (UVR8) is a UV-B-specific signaling component that orchestrates expression of a range of genes with vital UV-protective functions. Moreover, we show that UVR8 regulates expression of the transcription factor HY5 specifically when the plant is exposed to UV-B. We demonstrate that HY5 is a key effector of the UVR8 pathway, and that it is required for survival under UV-B radiation. UVR8 has sequence similarity to the eukaryotic guanine nucleotide exchange factor RCC1, but we found that it has little exchange activity. However, UVR8, like RCC1, is located principally in the nucleus and associates with chromatin via histones. Chromatin immunoprecipitation showed that UVR8 associates with chromatin in the HY5 promoter region, providing a mechanistic basis for its involvement in regulating transcription. We conclude that UVR8 defines a UV-B-specific signaling pathway in plants that orchestrates the protective gene expression responses to UV-B required for plant survival in sunlight.

Authors: Liming Lai and Xijin Ge
Collection: Literature

Genes (38):
ABC1, ABCI20, ABCI21, AT1G06000, AT1G16260, AT1G73650, AT2G25530, AT3G44450, AT3G52740, AT3G56290, AT3G57020, AT4G27570, AT5G42760, AT5G62210, CHIL, COX15, CRY3, DFR, ELIP1, ELIP2, F3H, FADA, FLS1, FTSH8, GPX7,
GSTF12, HY5, LPR1, PHR1, RUP1, RUP2, SIGE, SPS1, SQE3, TT4, TT5, UGT78D2, UGT84A1
